Butyrophenones
Homo sapiens, Comparative Toxicogenomics Database, MeSH D002090

Butyrophenones results in decreased expression of mRNA:
- ESR1 (PMID 21041310)

Butyrophenones results in increased degradation of protein:
- ESR1 (PMID 21041310)

Interactions in context:
- Butyrophenones inhibits the reaction [[Estradiol results in increased activity of ESR1 protein] which results in increased expression of CCND1 mRNA] (PMID 21041310)
- ERGIC1 gene SNP affects the susceptibility to Butyrophenones analog (PMID 25622337)
- benzyloxycarbonylleucyl-leucyl-leucine aldehyde inhibits the reaction [Butyrophenones results in increased degradation of ESR1 protein] (PMID 21041310)
- Butyrophenones inhibits the reaction [[Estradiol results in increased activity of ESR1 protein] which results in increased expression of SERPINB9 mRNA] (PMID 21041310)
- Butyrophenones binds to and results in decreased activity of KCNH1 protein (PMID 17982510)
